Kinetic measurements of one enzymatic reaction
Influenza A virus: exo-alpha-sialidase (EC 3.2.1.18), NA (P06820). Source: Bacterial and viral sialidases: contribution of the conserved active site glutamate to catalysis (PMID 22133027).
  - forward direction; recombinant; pH 8, 25 °C; kcat 1.82 ± 0.05 s^-1, kcat/Km(p-Nitrophenyl-alpha-D-N-acetylneuraminic acid) 1.8e+04 ± 2000 M^-1 s^-1
  - forward direction
Influenza B virus: exo-alpha-sialidase (EC 3.2.1.18), NA (P03468). Source: An O-glycoside of sialic acid derivative that inhibits both hemagglutinin and sialidase activities of influenza viruses (PMID 11971862).
  - forward direction; inhibited by Neu5Ac3alphaF-DSPE
Influenza B virus: exo-alpha-sialidase (EC 3.2.1.18), NA (Q75VQ4). Source: An O-glycoside of sialic acid derivative that inhibits both hemagglutinin and sialidase activities of influenza viruses (PMID 11971862).
  - forward direction; inhibited by Neu5Ac3alphaF-DSPE
Orthomyxoviridae: exo-alpha-sialidase (EC 3.2.1.18).
  - forward direction; rate law Noncompetitive inhibition; pH 5.5, 37 °C; Ki(N-3-Hydroxymyristoyl-D-cysteine) 0.000102 M, concentration(p-Nitrophenyl-alpha-D-N-acetylneuraminic acid) 8e-05 to 0.0005 M, concentration(N-3-Hydroxymyristoyl-D-cysteine) 0 to 0.0001 M
  - forward direction; rate law Noncompetitive inhibition; pH 5.5, 37 °C; concentration(N-Myristoyl-O-caproyl-D-serine) 0 to 0.0001 M, concentration(p-Nitrophenyl-alpha-D-N-acetylneuraminic acid) 8e-05 to 0.0005 M, Ki(N-Myristoyl-O-caproyl-D-serine) 0.000125 M
Also curated for: Orthomyxoviridae EC 3.2.1.18 exo-alpha-sialidase (PMID 9178564).

Reaction: H2O + p-Nitrophenyl-alpha-D-N-acetylneuraminic acid <-> N-Acetylneuraminate + p-Nitrophenol (SABIO-RK)